Reaction: naphthyl-2-methyl-succinyl-CoA (MNXM1372050) [side 1] = naphthyl-2-methyl-succinyl-CoA (MNXM1372050) [side 2]
Mass and charge balanced. Transport between compartments.
Compounds:
- naphthyl-2-methyl-succinyl-CoA (MNXM1372050; chebi:34884), C36H48N7O19P3S, charge 0, SMILES CC(C)(COP(=O)(O)OP(=O)(O)OC[C@H]1O[C@@H](N2C=NC3=C2N=CN=C3N)[C@H](O)[C@@H]1OP(=O)(O)O)[C@@H](O)C(=O)NCCC(=O)NCCSC(=O)C(CC(=O)O)CC1=CC2=CC=CC=C2C=C1

The same reaction in each source database:
- ModelSEED: Naphthyl-2-methyl-succinyl-CoA [inside] = Naphthyl-2-methyl-succinyl-CoA [outside]

Names: TR_met345_c_v

Source identifiers: ModelSEED rxn31843
MetaNetX MNXR180062
